AMP biosynthesis via de novo pathway in Listeria monocytogenes serotype 4a (strain HCC23)

Class: Purine metabolism

Sub-pathway: AMP from IMP
Step 1 of 2: Adenylosuccinate synthetase, gene purA (LMHCC_2614), UniProt B8DAL0, EC 6.3.4.4
  IMP + L-aspartate + GTP = N(6)-(1,2-dicarboxyethyl)-AMP + GDP + phosphate + 2 H(+) [RHEA:15753]
  Cofactors: Mg(2+)
  Location: Cytoplasm
  Function: Plays an important role in the de novo pathway of purine nucleotide biosynthesis. Catalyzes the first committed step in the biosynthesis of AMP from IMP.
  Evidence for the pathway: by sequence model
